Pathway figure: Network Pharmacology-Based Prediction and Verification of the Potential Targets of Pinoresinol Diglucoside for OA Treatment
Paper: Network Pharmacology-Based Prediction and Verification of the Potential Targets of Pinoresinol Diglucoside for OA Treatment. Hongkan Lou, et al. Evid Based Complement Alternat Med. 2022;2022:9733742. PMC9034917, F9
Automatic matches of the figure's words to Homo sapiens gene names (unchecked): IL1B, BAX, BCL2

Caption: PDG treated with OA via PI3K/AKT signaling pathway.
